Asparaginyl-tRNA synthetase (asnS, b0930, UniProt P0A8M0); also called Asparagine--tRNA ligase, AsnRS

Organism: Escherichia coli K-12 MG1655
EC: 6.1.1.22
Location: Cytoplasm
General function: Involved in nucleotide binding
Specific function: ATP + L-asparagine + tRNA(Asn) = AMP + diphosphate + L-asparaginyl-tRNA(Asn)

Reactions:
L-Asparagine + Adenosine triphosphate + tRNA(Asn) <=> Adenosine monophosphate + L-Asparaginyl-tRNA(Asn) + Pyrophosphate
Adenosine triphosphate + L-Asparagine + tRNA(Asn) <=> Adenosine monophosphate + Pyrophosphate + L-Asparaginyl-tRNA(Asn)
L-Asparagine + Adenosine triphosphate + Hydrogen ion + tRNA(Asn) => Pyrophosphate + Adenosine monophosphate + L-asparaginyl-tRNA(Asn)
Adenosine triphosphate + L-Asparagine + tRNA(Asn) => Adenosine monophosphate + Pyrophosphate + L-asparaginyl-tRNA(Asn)

Metabolites:
Adenosine monophosphate; Adenosine triphosphate; Hydrogen ion; L-Asparagine; Pyrophosphate

Gene Ontology:
Component: cell part; cytoplasm; intracellular part
Function: adenyl nucleotide binding; adenyl ribonucleotide binding; aminoacyl-tRNA ligase activity; asparagine-tRNA ligase activity; aspartate-tRNA ligase activity; ATP binding; binding; catalytic activity; ligase activity; ligase activity, forming aminoacyl-tRNA and related compounds; ligase activity, forming carbon-oxygen bonds; nucleic acid binding; nucleoside binding; nucleotide binding; purine nucleoside binding
Process: asparaginyl-tRNA aminoacylation; aspartyl-tRNA aminoacylation; biosynthetic process; cellular macromolecule biosynthetic process; cellular macromolecule metabolic process; macromolecule biosynthetic process; macromolecule metabolic process; metabolic process; ncRNA metabolic process; RNA metabolic process; translation; tRNA aminoacylation; tRNA aminoacylation for protein translation; tRNA metabolic process

References:
PMID 2693216, PMID 2009959, PMID 1425658, PMID 9278503, PMID 16738553, PMID 9298646, PMID 1544480, PMID 8905232